SSX2IP (Homo sapiens): relations recorded in Comparative Toxicogenomics Database
This database curates links between chemicals and genes. Its gene-to-gene pairs are inferred by rule, often only because both genes are linked to the same chemical, so the cited papers may not show a direct effect.

SSX2IP has its expression controlled by NOG [PMID 27188386].
SSX2IP is affected by 17beta-hydroxy-5alpha-androstan-3-one [PMID 29581250]; 5-azacytidine [PMID 20823114]; N(alpha)-methyl-L-tryptophan [PMID 31054353]; Resveratrol [PMID 19167446]; Selenium [PMID 19244175]; Vitamin E [PMID 19244175]; aflatoxin M1 [PMID 30928695]; all-trans-retinoic acid [PMID 33167477]; benzo[a]pyrene [PMID 27901495]; butanal [PMID 26079696]; caffeine [PMID 35688186]; carbamazepine [PMID 25979313]; cisplatin [PMID 21858171, 27392435]; copper(II) sulfate [PMID 19549813]; coumestrol [PMID 19167446]; cyclosporin A [PMID 25562108]; dicrotophos [PMID 28302478]; dorsomorphin [PMID 27188386]; doxorubicin [PMID 29803840]; methyl methanesulfonate [PMID 23649840]; methylmercury chloride [PMID 28001369]; p-chloromercuribenzoic acid [PMID 26272509, 27188386]; perfluorooctane-1-sulfonic acid [PMID 27153767]; permethrin [PMID 37047231]; phenylmercury acetate [PMID 26272509, 27188386].
SSX2IP is affected by piroxicam [PMID 21858171]; silicon dioxide [PMID 25351596]; tert-butyl hydroperoxide [PMID 15336504]; trichostatin A [PMID 24935251, 26272509, 27188386]; uranium atom [PMID 15672453]; valproic acid [PMID 23179753, 25979313, 26272509, 27188386, 28001369, 29154799]; zoledronic acid [PMID 20977926].